OAZ2 (ornithine decarboxylase antizyme 2)
Signalling relations curated in SPIKE. Organism: Homo sapiens.

Interacts with: BAG6 (IP) [PMID 16713569]; ODC1 (Y2H) [PMID 17145710, 17353931]; AZIN1 (Y2H) [PMID 17145710, 17353931]